A drug

Properties
* Formula: C6502H10052N1724O2036S48
* Exact mass: 146396.2624
* Mol weight: 146486.92
* Type: Peptide Monoclonal antibody
* Sequence: (Heavy chain) QVQLVQSGAE VKKPGASVKV SCKASGYTFT GYNMNWVRQA PGQGLEWMGN IDPYYGGTSY NQKFKGRVTM TIDKSTSTVY MELSSLRSED TAVYYCARMY HGNAFDYWGQ GTTVTVSSAS TKGPSVFPLA PSSKSTSGGT AALGCLVKDY FPEPVTVSWN SGALTSGVHT FPAVLQSSGL YSLSSVVTVP SSSLGTQTYI CNVNHKPSNT KVDKKVEPKS CDKTHTCPPC PAPELLGGPS VFLFPPKPKD TLMISRTPEV TCVVVDVSHE DPEVKFNWYV DGVEVHNAKT KPREEQYNST YRVVSVLTVL HQDWLNGKEY KCKVSNKALP APIEKTISKA KGQPREPQVY TLPPSRDELT KNQVSLTCLV KGFYPSDIAV EWESNGQPEN NYKTTPPVLD SDGSFFLYSK LTVDKSRWQQ GNVFSCSVMH EALHNHYTQK SLSLSPGK (Light chain) DIVMTQSPDS LAVSLGERAT INCKSSQSLL NSGNLKNYLT WYQQKPGQPP KLLIYWASTR KSGVPDRFSG SGSGTDFTLT ISSLQAEDVA VYYCQNDYSY PLTFGGGTKV EIKRTVAAPS VFIFPPSDEQ LKSGTASVVC LLNNFYPREA KVQWKVDNAL QSGNSQESVT EQDSKDSTYS LSSTLTLSKA DYEKHKVYAC EVTHQGLSSP VTKSFNRGEC (Disulfide bridge: H22-H96, H221-L220, H145-H201, H227-H'227, H230-H'230, H262-H322, H368-H426, H'22-H'96, H'221-L'220, H'145-H'201, H'262-H'322, H'368-H'426, L23-L94, L140-L200, L'23-L'200)

Efficacy
* Antineoplastic

Targets
* CLDN18

Pathways of the targets
* Cell adhesion molecule (CAM) interaction (hsa04514)
* Tight junction (hsa04530)
* Leukocyte transendothelial migration (hsa04670)

The drug described above: Osemitamab (USAN/INN)
KEGG drug D12781

Classification
* Target-based classification of drugs > Cell surface molecules and ligands > Other cell surface molecules > Other > CLDN18

Comment
* Treatment of solid tumors

Cross-references
* CAS: 2460539-61-9
* PubChem: 497621194
